MNXR162919: Taurochenodeoxycholic acid sulfotransferase

Reaction: Taurochenodeoxycholic acid 3-sulfate (MNXM1094246) + adenosine 3',5'-bisphosphate (MNXM1103458) = 3'-phosphoadenylyl sulfate (MNXM1104555) + Taurochenodeoxycholate (MNXM731820)
Not balanced or not checked.
Compounds:
- Taurochenodeoxycholic acid 3-sulfate (MNXM1094246; biggM:tcdca3s)
- adenosine 3',5'-bisphosphate (MNXM1103458; chebi:58343), C10H11N5O10P2, charge -4, SMILES NC1=NC=NC2=C1N=CN2[C@@H]1O[C@H](COP(=O)([O-])[O-])[C@@H](OP(=O)([O-])[O-])[C@H]1O
- 3'-phosphoadenylyl sulfate (MNXM1104555; chebi:58339), C10H11N5O13P2S, charge -4, SMILES NC1=NC=NC2=C1N=CN2[C@@H]1O[C@H](COP(=O)([O-])OS(=O)(=O)[O-])[C@@H](OP(=O)([O-])[O-])[C@H]1O
- Taurochenodeoxycholate (MNXM731820; biggM:tdchola), C26H45NO6S, charge 0, SMILES C[C@H](CCC(=O)NCCS(=O)(=O)O)C1CCC2C3C(CC[C@@]21C)[C@@]1(C)CC[C@@H](O)CC1C[C@H]3O

The same reaction in each source database:
- BiGG TCDCASULT (Taurochenodeoxycholic acid sulfotransferase): H+ + Adenosine 3',5'-bisphosphate + Taurochenodeoxycholic acid 3-sulfate = 3'-Phosphoadenylyl sulfate + Taurochenodeoxycholate
